RHEA:79659: 2-(S-pantetheinyl)-carbapenam-3-carboxylate methyltransferase

Enzyme classification: EC 2.1.1.394, 2-(S-pantetheinyl)-carbapenam-3-carboxylate methyltransferase
Equation: (2R,3R,5R)-2-(S-pantetheinyl)-carbapenam-3-carboxylate + AH2 + 2 S-adenosyl-L-methionine = (2R,3R,5S,6R)-6-(methyl)-2-(S-pantetheinyl)-carbapenam-3-carboxylate + 5'-deoxyadenosine + L-methionine + A + S-adenosyl-L-homocysteine + 2 H(+)
Left side:
- (2R,3R,5R)-2-(S-pantetheinyl)-carbapenam-3-carboxylate: CHEBI:230520; formula C18H28N3O7S, charge -1; SMILES CC(C)(CO)[C@@H](O)C(=O)NCCC(=O)NCCS[C@@H]1C[C@H]2CC(=O)N2[C@@H]1C(=O)[O-]
- AH2 [hydrogen donor]: CHEBI:17499; formula H2R, charge 0; SMILES [H]*[H]
- 2 x S-adenosyl-L-methionine [S-adenosyl-L-methionine zwitterion]: CHEBI:59789; formula C15H23N6O5S, charge 1; SMILES C[S+](CC[C@H]([NH3+])C(=O)[O-])C[C@H]1O[C@@H](n2cnc3c(N)ncnc32)[C@H](O)[C@@H]1O
Right side:
- (2R,3R,5S,6R)-6-(methyl)-2-(S-pantetheinyl)-carbapenam-3-carboxylate: CHEBI:230521; formula C19H30N3O7S, charge -1; SMILES C[C@H]1C(=O)N2[C@H](C(=O)[O-])[C@H](SCCNC(=O)CCNC(=O)[C@H](O)C(C)(C)CO)C[C@@H]12
- 5'-deoxyadenosine: CHEBI:17319; formula C10H13N5O3, charge 0; SMILES C[C@H]1O[C@@H](n2cnc3c(N)ncnc32)[C@H](O)[C@@H]1O
- L-methionine [L-methionine zwitterion]: CHEBI:57844; formula C5H11NO2S, charge 0; SMILES CSCC[C@H]([NH3+])C(=O)[O-]
- A [hydrogen acceptor]: CHEBI:13193; formula R, charge 0; SMILES *
- S-adenosyl-L-homocysteine [S-adenosyl-L-homocysteine zwitterion]: CHEBI:57856; formula C14H20N6O5S, charge 0; SMILES Nc1ncnc2c1ncn2[C@@H]1O[C@H](CSCC[C@H]([NH3+])C(=O)[O-])[C@@H](O)[C@H]1O
- 2 x H(+) [hydron]: CHEBI:15378; formula H, charge 1; SMILES [H+]
Reaction SMILES (left to right): [H][C@]12CC(=O)N1[C@H](C(=O)[O-])[C@H](SCCNC(=O)CCNC(=O)[C@H](O)C(C)(C)CO)C2.[H]*[H].C[S+](CC[C@H]([NH3+])C(=O)[O-])C[C@H]1O[C@@H](N2C=NC3=C2N=CN=C3N)[C@H](O)[C@@H]1O.C[S+](CC[C@H]([NH3+])C(=O)[O-])C[C@H]1O[C@@H](N2C=NC3=C2N=CN=C3N)[C@H](O)[C@@H]1O>>[H][C@]1(C)C(=O)N2[C@H](C(=O)[O-])[C@H](SCCNC(=O)CCNC(=O)[C@H](O)C(C)(C)CO)C[C@]21[H].C[C@H]1O[C@@H](N2C=NC3=C(N)N=CN=C32)[C@H](O)[C@@H]1O.CSCC[C@H]([NH3+])C(=O)[O-].*.NC1=NC=NC2=C1N=CN2[C@@H]1O[C@H](CSCC[C@H]([NH3+])C(=O)[O-])[C@@H](O)[C@H]1O.[H+].[H+]
Status: approved, chemically balanced.
Cross-references: MetaCyc RXN-24219; KEGG R13357
Comment: Multi-step reaction: RHEA:76295 + RHEA:81907 + RHEA:76471

Enzymes curated in Swiss-Prot (1 proteins, 1 organisms):
- Streptantibioticus cattleyicolor (strain ATCC 35852 / DSM 46488 / JCM 4925 / NBRC 14057 / NRRL 8057) (Streptomyces cattleya): thnK, 2-(S-pantetheinyl)-carbapenam-3-carboxylate methyltransferase (Q83XP3; physiological direction left-to-right; experimental; PMID:26240322, PMID:31774078, PMID:36042702)

Literature: PMID:26240322
